Organism: Pseudomonas putida (strain ATCC 700007 / DSM 6899 / JCM 31910 / BCRC 17059 / LMG 24140 / F1)

Sub-pathway: N-acetyl-alpha-D-glucosamine 1-phosphate from alpha-D-glucosamine 6-phosphate (route II)
Step 2 of 2: Bifunctional protein GlmU, gene glmU (Pput_5293), UniProt A5WBA1, EC 2.7.7.23, 2.3.1.157
  alpha-D-glucosamine 1-phosphate + acetyl-CoA = N-acetyl-alpha-D-glucosamine 1-phosphate + CoA + H(+) [RHEA:13725]
  N-acetyl-alpha-D-glucosamine 1-phosphate + UTP + H(+) = UDP-N-acetyl-alpha-D-glucosamine + diphosphate [RHEA:13509]
  Cofactors: Mg(2+)
  Location: Cytoplasm
  Evidence for the pathway: by sequence model

Sub-pathway: UDP-N-acetyl-alpha-D-glucosamine from N-acetyl-alpha-D-glucosamine 1-phosphate
Step 1 of 1: Bifunctional protein GlmU, gene glmU (Pput_5293), UniProt A5WBA1, EC 2.7.7.23, 2.3.1.157
  alpha-D-glucosamine 1-phosphate + acetyl-CoA = N-acetyl-alpha-D-glucosamine 1-phosphate + CoA + H(+) [RHEA:13725]
  N-acetyl-alpha-D-glucosamine 1-phosphate + UTP + H(+) = UDP-N-acetyl-alpha-D-glucosamine + diphosphate [RHEA:13509]
  Cofactors: Mg(2+)
  Location: Cytoplasm
  Function: Catalyzes the last two sequential reactions in the de novo biosynthetic pathway for UDP-N-acetylglucosamine (UDP-GlcNAc). The C-terminal domain catalyzes the transfer of acetyl group from acetyl coenzyme A to glucosamine-1-phosphate (GlcN-1-P) to produce N-acetylglucosamine-1-phosphate (GlcNAc-1-P), which is converted into UDP-GlcNAc by the transfer of uridine 5-monophosphate (from uridine 5-triphosphate), a reaction catalyzed by the N-terminal domain.
  Evidence for the pathway: by sequence model

Pathway: UDP-N-acetyl-alpha-D-glucosamine biosynthesis (nucleotide-sugar biosynthesis) in Pseudomonas putida (strain ATCC 700007 / DSM 6899 / JCM 31910 / BCRC 17059 / LMG 24140 / F1).
